(13E)-9xi-hydroxy-8a-labda-13-en-15-yl diphosphate (cpd33573) in ModelSEED biochemistry

formula C20H36O8P2, charge -2, mass 465.439; SMILES C/C(=C\COP(=O)([O-])OP(=O)([O-])O)CC[C@@]1(O)C(C)CC[C@H]2C(C)(C)CCC[C@@]21C; InChIKey BXBWAHVSCRSIHO-MYELECPLSA-L

Synonyms: (13E)-9xi-hydroxy-8alpha-labda-13-en-15-yl diphosphate; peregrinol diphosphate

MetaCyc CPD-20436

Formed in:
- H2O + Geranylgeranyl diphosphate => (13E)-9xi-hydroxy-8a-labda-13-en-15-yl diphosphate (rxn45085, EC 4.2.1.174)
Consumed in:
- (13E)-9xi-hydroxy-8a-labda-13-en-15-yl diphosphate => PPi + 9,13-epoxylabda-14-ene (rxn46445, EC 4.2.3.189)